References for The Nuclear Import Tax Protein (Tax) Family (TC 9.A.37)
============================================================

Tsuji, T., N. Sheehy, V.W. Gautier, H. Hayakawa, H. Sawa, and W.W. Hall. (2007). The nuclear import of the human T lymphotropic virus type I (HTLV-1) tax protein is carrier- and energy-independent. J. Biol. Chem. 282: 13875-13883.